Pathway figure: Comprehensive strategies for paclitaxel production: insights from plant cell culture, endophytic microorganisms, and synthetic biology
Paper: Comprehensive strategies for paclitaxel production: insights from plant cell culture, endophytic microorganisms, and synthetic biology. Jia-Yuan Yin, et al. Hortic Res. 2025 Mar;12(3). PMC11890030, F1
Possible Homo sapiens genes, matched automatically to the figure's text: SET, KLHL27, PAM

Caption: The proposed biosynthetic pathway of Taxol
